cloxazolam
Homo sapiens, Comparative Toxicogenomics Database, MeSH C005522

Cloxazolam results in decreased activity of protein:
- AKR1C1, AKR1C2, AKR1C4 (PMID 12604236)
- AKR1C3 (PMID 11995921)
